Rotavirus core capsid protein VP2
KEGG ortholog K24598
Symbol: VP2

Pathways
Viral replication (map03240)
Virion - Rotavirus (map03271)

Functional classification
KEGG Orthology (KO) > Brite Hierarchies > Viral protein families > Viral proteins
KEGG Orthology (KO) > Brite Hierarchies > Viral protein families > Viral fusion proteins
Viral proteins > dsRNA viruses > Rotavirus
Viral fusion proteins > Unclassified viral fusion proteins > Reoviridae

References
Small C et al. Genome heterogeneity of SA11 rotavirus due to reassortment with "O" agent. Virology 359:415-24 (2007) doi:10.1016/j.virol.2006.09.024
Li Z et al. Rotavirus architecture at subnanometer resolution. J Virol 83:1754-66 (2009) doi:10.1128/JVI.01855-08
